MNXR194677: reaction in the MetaNetX namespace

Reaction: 3 reduced [NADPH--hemoprotein reductase] (MNXM1090405) + quiannulatene (MNXM1128766) + 3 O2 (MNXM735438) = 3 oxidized [NADPH--hemoprotein reductase] (MNXM1090406) + quiannulatate (MNXM1128767) + 4 H2O (WATER)
Not balanced or not checked.
Compounds:
- reduced [NADPH--hemoprotein reductase] (MNXM1090405; rheaG:11964)
- quiannulatene (MNXM1128766; chebi:167518), C25H40, charge 0, SMILES CC1=C2C[C@]3(C)CC[C@@H](C(C)C)[C@H]3C[C@@H]2[C@@]23CC[C@@H](C)[C@@H]2CC[C@@]13C
- O2 (MNXM735438; chebi:15379), O2, charge 0, SMILES O=O
- oxidized [NADPH--hemoprotein reductase] (MNXM1090406; rheaG:11965)
- quiannulatate (MNXM1128767; chebi:167519), C25H37O2, charge -1, SMILES CC1=C2C[C@]3(C(=O)[O-])CC[C@@H](C(C)C)[C@H]3C[C@@H]2[C@@]23CC[C@@H](C)[C@@H]2CC[C@@]13C
- H2O (WATER; mnx:WATER), H2O, charge 0, SMILES [H]O[H]

The same reaction in each source database:
- Rhea 66868: quiannulatene + 3 reduced [NADPH--hemoprotein reductase] + 3 O2 = quiannulatate + 3 oxidized [NADPH--hemoprotein reductase] + 4 H2O + 4 H(+)
